acetan biosynthesis (MetaCyc pathway; reactions matched in BKMS-react)

- D-Man-alpha-(1->3)-D-Glc-beta-(1->4)-D-Glc-alpha-1-diphosphoundecaprenol 2-beta-glucuronosyltransferase (EC 2.4.1.264): UDP-alpha-D-glucuronate + alpha-D-Man-(1->3)-beta-D-Glc-(1->4)-alpha-D-Glc-1-diphospho-ditrans,octacis-undecaprenol = UDP + beta-D-GlcA-(1->2)-alpha-D-Man-(1->3)-beta-D-Glc-(1->4)-alpha-D-Glc-1-diphospho-ditrans,octacis-undecaprenol
   note: natural substrates
   ids: MetaCyc RXN-11790; BRENDA BR49253
- GDP-mannose:cellobiosyl-diphosphopolyprenol alpha-mannosyltransferase (EC 2.4.1.252): GDP-mannose + D-Glc-beta-(1->4)-Glc-alpha-1-diphospho-ditrans,octacis-undecaprenol = GDP + D-Man-alpha-(1->3)-D-Glc-beta-(1->4)-D-Glc-alpha-1-diphospho-ditrans,octacis-undecaprenol
   note: natural substrates
   ids: MetaCyc RXN-11788; BRENDA BR49255
- undecaprenyl-phosphate glucose phosphotransferase (EC 2.7.8.31) [Escherichia coli K-12 wcaJ]: UDP-glucose + ditrans,octacis-undecaprenyl phosphate = UMP + alpha-D-glucopyranosyl-diphospho-ditrans,octacis-undecaprenol
   note: natural substrates
   ids: MetaCyc RXN-11791; BRENDA BR49259
-  (EC 2.4.1): UDP-alpha-D-glucose + alpha-D-Glc-PP-Und = beta-D-Glc-(1rarr4)-alpha-D-Glc-PP-Und + UDP + H+
   note: natural substrates
   ids: MetaCyc RXN-11792
-  (EC 2.4.1): UDP-alpha-D-glucose + beta-D-GlcA-(1rarr2)-alpha-D-Man-(1rarr3)-beta-D-Glc-(1rarr4)-alpha-D-Glc-1-diphospho-ditrans,octacis-undecaprenol = alpha-D-Glc-(1rarr4)-beta-D-GlcA-(1rarr2)-alpha-D-Man-(1rarr3)-beta-D-Glc-(1rarr4)-alpha-D-Glc-PP-Und + UDP + H+
   note: natural substrates
   ids: MetaCyc RXN-11805
-  (EC 2.4.1): UDP-alpha-D-glucose + alpha-D-Glc-(1rarr4)-beta-D-GlcA-(1rarr2)-alpha-D-Man-(1rarr3)-beta-D-Glc-(1rarr4)-alpha-D-Glc-PP-Und = beta-D-Glc-(1rarr6)-alpha-D-Glc-(1rarr4)-beta-D-GlcA-(1rarr2)-alpha-D-Man-(1rarr3)-beta-D-Glc-(1rarr4)-alpha-Glc-PP-Und + UDP + H+
   note: natural substrates
   ids: MetaCyc RXN-11806
- no enzyme assigned: beta-D-Glc-(1rarr6)-alpha-D-Glc-(1rarr4)-beta-D-GlcA-(1rarr2)-alpha-D-Man-(1rarr3)-beta-D-Glc-(1rarr4)-alpha-Glc-PP-Und + dTDP-beta-L-rhamnose = L-Rha-beta-(1,6)-Glc-beta-(1,6)-Glc-alpha-(1,4)-GlcA-beta-(1,2)-D-Man-alpha-(1,3)-D-Glc-beta-(1,4)-Glc-alpha-PP-Und + dTDP + H+
   note: natural substrates
   ids: MetaCyc RXN-11807
- no enzyme assigned: L-Rha-beta-(1,6)-Glc-beta-(1,6)-Glc-alpha-(1,4)-GlcA-beta-(1,2)-D-Man-alpha-(1,3)-D-Glc-beta-(1,4)-Glc-alpha-PP-Und + acetyl-CoA = beta-L-Rha-(1rarr6)-beta--DGlc-(1rarr6)-alpha-D-Glc-(1rarr4)-beta-D-GlcA-(1rarr2)-6-O-Ac-alpha-D-Man-(1rarr3)-beta-D-Glc-(1rarr4)-alpha-D-Glc-PP-Und + coenzyme A
   note: natural substrates
   ids: MetaCyc RXN-11808
- no enzyme assigned: beta-L-Rha-(1rarr6)-beta--DGlc-(1rarr6)-alpha-D-Glc-(1rarr4)-beta-D-GlcA-(1rarr2)-6-O-Ac-alpha-D-Man-(1rarr3)-beta-D-Glc-(1rarr4)-alpha-D-Glc-PP-Und + acetyl-CoA = beta-L-Rha-(1rarr6)-beta-D-Glc-(1rarr6)-alpha-D-Glc-(1rarr4)-beta-GlcA-(1rarr2)-6-O-Ac-alpha-D-Man-(1rarr3)-beta-D-Glc-(1rarr4)-6-O-Ac-alpha-D-Glc-PP-Und + coenzyme A
   note: natural substrates
   ids: MetaCyc RXN-11809
- no enzyme assigned: beta-L-Rha-(1rarr6)-beta-D-Glc-(1rarr6)-alpha-D-Glc-(1rarr4)-beta-GlcA-(1rarr2)-6-O-Ac-alpha-D-Man-(1rarr3)-beta-D-Glc-(1rarr4)-6-O-Ac-alpha-D-Glc-PP-Und = acetan + di-trans,octa-cis-undecaprenyl diphosphate
   note: natural substrates
   ids: MetaCyc RXN-11810
- no enzyme assigned: beta-L-Rha-(1rarr6)-beta-D-Glc-(1rarr6)-alpha-D-Glc-(1rarr4)-beta-GlcA-(1rarr2)-6-O-Ac-alpha-D-Man-(1rarr3)-beta-D-Glc-(1rarr4)-6-O-Ac-alpha-D-Glc-PP-Und + H+ = beta-L-Rha-(1rarr6)-beta-D-Glc-(1rarr6)-alpha-D-Glc-(1rarr4)-beta-GlcA-(1rarr2)-6-O-Ac-alpha-D-Man-(1rarr3)-beta-D-Glc-(1rarr4)-6-O-Ac-alpha-D-Glc-PP-Und + H+
   note: natural substrates
   ids: MetaCyc TRANS-RXN-449
Gene names in square brackets are Swiss-Prot proteins with that EC number.